Caption: A hypothesized role of CCN4 in the pathogenesis of liver fibrosis. Both immune cells and so-called hepatic stellate cells play a key role in the pathogenesis of liver fibrosis. Upon metabolic disturbances, infiltrated T-cells, macrophages, and other immune cell types, as well as the liver-resident macrophages, induce the activation of HSC, their proliferation, and ECM deposition. CCN4 might accelerate both HSC activation and liver inflammation contributing in this way to the aggravation of liver fibrosis.
Paper: Hepatic Wnt1 Inducible Signaling Pathway Protein 1 (WISP-1/CCN4) Associates with Markers of Liver Fibrosis in Severe Obesity. Olga Pivovarova-Ramich, et al. Cells. 2021 May;10(5):1048. PMC8146455, F4
Pathway figure: Hepatic Wnt1 Inducible Signaling Pathway Protein 1 (WISP-1/CCN4) Associates with Markers of Liver Fibrosis in Severe Obesity
